Organism: Homo sapiens
Source: CollecTRI2
Regulator class: candidate transcription cofactor
Content: signed links from curated resources and from text mining of abstracts (ExTRI2); counts in brackets are statements of an increase or a decrease

Activated targets (1):
- HMOX1 (heme oxygenase 1): ExTRI2; PMID 28270832

Repressed targets (4):
- CDKN2A (cyclin dependent kinase inhibitor 2A): ExTRI2; PMID 36563143
- MYOCD (myocardin): ExTRI2 (0 up, 3 down); PMID 24567363, 36610028
- MYOD1 (myogenic differentiation 1): ExTRI2; PMID 35348112
- MYOG (myogenin): ExTRI2; PMID 35348112

Regulator: ACTR5 (actin related protein 5)
